# 3-[(Z)-2-isocyanoethenyl]-1H-indole synthase
KEGG ortholog K22876
Symbol: ambI3
EC: 1.14.20.11

Functional classification:
  KEGG Orthology (KO) > Not Included in Pathway or Brite > Unclassified: metabolism > Enzymes with EC numbers
  Enzymes > 1. Oxidoreductases > 1.14  Acting on paired donors, with incorporation or reduction of molecular oxygen > 1.14.20  With 2-oxoglutarate as one donor, and the other dehydrogenated > 1.14.20.11  3-[(Z)-2-isocyanoethenyl]-1H-indole synthase

Cross-references:
  COG: COG2175

References:
  Hillwig ML et al. Biosynthesis of ambiguine indole alkaloids in cyanobacterium Fischerella ambigua. ACS Chem Biol 9:372-7 (2014) doi:10.1021/cb400681n
  Chang WC et al. In Vitro Stepwise Reconstitution of Amino Acid Derived Vinyl Isocyanide Biosynthesis: Detection of an Elusive Intermediate. Org Lett 19:1208-1211 (2017) doi:10.1021/acs.orglett.7b00258
